Reaction: succinyl-CoA (MNXM1104774) + Oxo-glutarate-dehydrogenase-DH-lipoyl (MNXM727566) = a [2-oxoglutarate dehydrogenase E2 protein] N6-S-succinyldihydrolipoyl-L-lysine (MNXM12553) + H(+) (MNXM1) + CoA (MNXM727276)
Mass and charge balanced.
Compounds:
- succinyl-CoA (MNXM1104774; chebi:57292), C25H35N7O19P3S, charge -5, SMILES CC(C)(COP(=O)([O-])OP(=O)([O-])OC[C@H]1O[C@@H](N2C=NC3=C2N=CN=C3N)[C@H](O)[C@@H]1OP(=O)([O-])[O-])[C@@H](O)C(=O)NCCC(=O)NCCSC(=O)CCC(=O)[O-]
- Oxo-glutarate-dehydrogenase-DH-lipoyl (MNXM727566; seedM:cpd27764), C15H29N2O2S2*2, charge 1, SMILES [*]CC(=O)[C@H](CCCCNC(=O)CCCCC(S)CCS)[NH2+][*]
- a [2-oxoglutarate dehydrogenase E2 protein] N6-S-succinyldihydrolipoyl-L-lysine (MNXM12553; metacycM:Oxo-glutarate-dehydro-suc-DH-lipoyl), C19H31N2O5S2*2, charge -1, SMILES [*]CC(=O)[C@H](CCCCNC(=O)CCCCC(S)CCSC(=O)CCC(=O)[O-])N[*]
- H(+) (MNXM1; mnx:PROTON), H, charge 1, SMILES [H+]
- CoA (MNXM727276; chebi:57287), C21H32N7O16P3S, charge -4, SMILES CC(C)(COP(=O)([O-])OP(=O)([O-])OC[C@H]1O[C@@H](N2C=NC3=C2N=CN=C3N)[C@H](O)[C@@H]1OP(=O)([O-])[O-])[C@@H](O)C(=O)NCCC(=O)NCCS

The same reaction in each source database:
- ModelSEED: Succinyl-CoA + Oxo-glutarate-dehydrogenase-DH-lipoyl = CoA + Oxo-glutarate-dehydro-suc-DH-lipoyl

Names: dihydrolipoyllysine-residue succinyltransferase; RXN0-1147.c; dihydrolipoamide S-succinyltransferase; dihydrolipoamide succinyltransferase; dihydrolipoic transsuccinylase; dihydrolipolyl transsuccinylase; dihydrolipoyl transsuccinylase; enzyme-dihydrolipoyllysine:succinyl-CoA S-succinyltransferase; lipoate succinyltransferase (Escherichia coli); lipoic transsuccinylase; lipoyl transsuccinylase; succinyl-CoA:dihydrolipoamide S-succinyltransferase; succinyl-CoA:dihydrolipoate S-succinyltransferase; succinyl-CoA:enzyme-N6-(dihydrolipoyl)lysine S-succinyltransferase; RXN0-1147.m
EC numbers: 2.3.1.61 (dihydrolipoyllysine-residue succinyltransferase)
Source identifiers: ModelSEED rxn25982, ModelSEED rxn25983
MetaNetX MNXR177622
